MNXR115386: endo-1,3(4)-beta-glucanase

Reaction: beta-D-Glucan + a beta-D-glucan with a C3-substituted glucose at the reducing end = a beta-D-glucan with a C3-substituted glucose + H2O
Not balanced or not checked.
Compounds:
- beta-D-Glucan (MNXM10798; sabiorkM:5137), C18H32O16, charge 0, SMILES OC[C@H]1O[C@@H](OC2[C@@H](CO)O[C@H](O)[C@H](O)[C@H]2O)[C@H](O)[C@@H](O)C1O[C@@H]1O[C@H](CO)[C@@H](O)[C@H](O)[C@H]1O
- a beta-D-glucan with a C3-substituted glucose at the reducing end (MNXM1562730; metacycM:Beta-D-Glucan-3-Substitut-Red-End), C6H10O6*2, charge 0, SMILES [*]O[C@H]1[C@H](O[*])[C@@H](O)C(O)O[C@@H]1CO
- a beta-D-glucan with a C3-substituted glucose (MNXM730598; metacycM:Beta-D-glucan-w-C-3-substitution), C12H19O11*3, charge 0, SMILES [*]O[C@@H]1O[C@H](CO)[C@@H](O)[C@H](O[C@@H]2O[C@H](CO)[C@@H](O[*])[C@H](O[*])[C@H]2O)[C@H]1O
- H2O (WATER; mnx:WATER), H2O, charge 0, SMILES [H]O[H]
EC numbers: 3.2.1.6 (endo-1,3(4)-beta-glucanase)

The same reaction in each source database:
- MetaCyc 3.2.1.6-RXN: a beta-D-glucan with a C3-substituted glucose + H2O => a beta-D-glucan with a C3-substituted glucose at the reducing end + a beta-D glucan
